Organism: Staphylococcus epidermidis (strain ATCC 35984 / DSM 28319 / BCRC 17069 / CCUG 31568 / BM 3577 / RP62A)

Member: Ribitol-5-phosphate cytidylyltransferase, gene tarI (SERP0196), UniProt Q5HRJ7, EC 2.7.7.40
  D-ribitol 5-phosphate + CTP + H(+) = CDP-L-ribitol + diphosphate [RHEA:12456]
  Evidence for the pathway: by sequence model

Pathway: poly(ribitol phosphate) teichoic acid biosynthesis (cell wall biogenesis) in Staphylococcus epidermidis (strain ATCC 35984 / DSM 28319 / BCRC 17069 / CCUG 31568 / BM 3577 / RP62A).
